Streptomycin biosynthesis in Streptomyces glaucescens

Class: Antibiotic biosynthesis

Member: Inosamine-phosphate amidinotransferase 1, gene strB1, UniProt Q54258, EC 2.1.4.2
  1-amino-1-deoxy-scyllo-inositol 4-phosphate + L-arginine = 1-guanidino-1-deoxy-scyllo-inositol 4-phosphate + L-ornithine [RHEA:13265]
  Function: Catalyzes two non-consecutive transamidination reactions. It converts scyllo-inosamine 4-phosphate into N-amidino-scyllo-inosamine 4-phosphate and N1-amidinostreptamine 6-phosphate into streptidine 6-phosphate (By similarity).
Member: Putative inosamine-phosphate amidinotransferase 2, gene strB2, UniProt Q54264, EC 2.1.4.2
  1-amino-1-deoxy-scyllo-inositol 4-phosphate + L-arginine = 1-guanidino-1-deoxy-scyllo-inositol 4-phosphate + L-ornithine [RHEA:13265]
  Function: It is not obvious if strB2 participates in streptomycin biosynthesis as an inosamine-phosphate amidinotransferase. The nucleophilic cysteine which is the key residue for amidine transfer is not conserved but replaced by an arginine residue.
